Organism: Pseudomonas aeruginosa PAO1
Location: Cytoplasmic
Specific function: magnesium ion binding, thiamine pyrophosphate binding, catalytic activity

Gene Ontology
Function: magnesium ion binding; thiamine pyrophosphate binding; catalytic activity

Protein: probable decarboxylase (PA1417)